Reaction: NADH + H+ + Iodonitrotetrazolium <-> NAD+ + Reduced iodonitrotetrazolium (SABIO-RK)

Azospirillum brasilense: glutamate synthase (NADPH) (EC 1.4.1.13), gltD (Q05756). Source: Glutamate synthase: identification of the NADPH-binding site by site-directed mutagenesis (PMID 10651638).
  NADH + Iodonitrotetrazolium + H+ => NAD+ + Reduced iodonitrotetrazolium
  H+ + Iodonitrotetrazolium + NADH => Reduced iodonitrotetrazolium + NAD+; recombinant; pH 7.5, 25 °C; Vmax/Km(NADH) 1950 M^-1 s^-1, kcat 0.22 ± 0.02 s^-1, Km(NADH) 0.000113 ± 3.2e-05 M, concentration(NADH) 9.6e-05 to 0.000479 M, concentration(Iodonitrotetrazolium) 0.0005 M